Pathway: phosphatidylcholine biosynthesis
Organism: Fusarium vanettenii (strain ATCC MYA-4622 / CBS 123669 / FGSC 9596 / NRRL 45880 / 77-13-4) (Fusarium solani subsp. pisi)

Class: Phospholipid metabolism

Member: Phosphatidylethanolamine N-methyltransferase, gene CHO2, UniProt C7Z7C3, EC 2.1.1.17
  a 1,2-diacyl-sn-glycero-3-phosphoethanolamine + S-adenosyl-L-methionine = a 1,2-diacyl-sn-glycero-3-phospho-N-methylethanolamine + S-adenosyl-L-homocysteine + H(+) [RHEA:11164]
  Location: Endoplasmic reticulum membrane; Multi-pass membrane protein
  Function: Catalyzes the first step of the methylation pathway of phosphatidylcholine biosynthesis, the SAM-dependent methylation of phosphatidylethanolamine (PE) to phosphatidylmonomethylethanolamine (PMME).
  Evidence for the pathway: by sequence model
